Relations of Homo sapiens alpha-Neu5Ac-(2->3)-beta-D-Gal (1->4)-[alpha-L-Fuc-(1->3)]-beta-D-GlcNAc-(1->3)-beta-D-Gal-(1->4)-beta-D-Glc-(1<->1')-Cer in Recon X, through Pathway Commons
The pairs below are inferred automatically from reactions and complexes. Any citations are for those, not for the pair itself.

alpha-Neu5Ac-(2->3)-beta-D-Gal (1->4)-[alpha-L-Fuc-(1->3)]-beta-D-GlcNAc-(1->3)-beta-D-Gal-(1->4)-beta-D-Glc-(1<->1')-Cer is produced from GDP-L-fucose(2-) [PMID 10386598]; alpha-Neup5NAc-(2->3)-beta-D-Galp-(1->4)-beta-D-GlcpNAc-(1->3)-beta-D-Galp-(1->4)-beta-D-Glcp-(1<->1')-Cer [PMID 10386598].